Organism: Shewanella sp. (strain W3-18-1)

Sub-pathway: heme O from protoheme
Step 1 of 1: Protoheme IX farnesyltransferase 1, gene cyoE1 (Sputw3181_0091), UniProt A1RE49, EC 2.5.1.141
  heme b + (2E,6E)-farnesyl diphosphate + H2O = Fe(II)-heme o + diphosphate [RHEA:28070]
  Location: Cell inner membrane; Multi-pass membrane protein
  Function: Converts heme B (protoheme IX) to heme O by substitution of the vinyl group on carbon 2 of heme B porphyrin ring with a hydroxyethyl farnesyl side group.
  Evidence for the pathway: by sequence model
Step 1 of 1: Protoheme IX farnesyltransferase 2, gene cyoE2 (Sputw3181_0126), UniProt A1RE84, EC 2.5.1.141
  heme b + (2E,6E)-farnesyl diphosphate + H2O = Fe(II)-heme o + diphosphate [RHEA:28070]
  Location: Cell inner membrane; Multi-pass membrane protein
  Evidence for the pathway: by sequence model

Pathway: heme O biosynthesis (porphyrin-containing compound metabolism) in Shewanella sp. (strain W3-18-1).
